Regulon: PflR regulon
Species: Lactobacillus plantarum WCFS1
Database: RegPrecise 3
Biological process: Formate metabolism
Regulator family: DeoR
Regulator locus tag: lp_2597
Regulog: PflR - Lactobacillaceae
Regulator type: Transcription factor
Regulation mode: repressor
Size: 3 genes in 3 operons
Method: comparative genomics reconstruction; positions are relative to the first gene's start codon

Regulated operons:
- pflA. Site: TACTTTCGTTTGAAATTA at -84 (score 5.7). Genes: pflA (lp_2596): Pyruvate formate-lyase activating enzyme (EC 1.97.1.4).
- pflR. Site: TAATTTCAAACGAAAGTA at -69 (score 5.4). Genes: pflR (lp_2597): Pyruvate-formate lyase operon transcriptional regulator, DeoR family.
- pflB. Site: TTATTACGTAAGAAAGTC at -47 (score 5.7). Genes: pflB (lp_2598): Pyruvate formate-lyase (EC 2.3.1.54).
